Fosl2, Lif, Bcl2 mouse PMID:18548006
GO-CAM causal activity model. Organism: Mus musculus.
Gene products: Bcl2, Fosl2, Lif

Activities:
1. activity of Lif [PMID 18548006]
   occurs in: osteoclast [PMID 18548006]
   is causally upstream of or within cell morphogenesis [PMID 18548006]

2. activity of Bcl2 [PMID 18548006]
   occurs in: osteoclast [PMID 18548006]
   is causally upstream of or within cell morphogenesis [PMID 18548006]

3. activity of Fosl2 [PMID 18548006]
   occurs in: osteoclast [PMID 18548006]
   is causally upstream of or within cell morphogenesis [PMID 18548006]

4. activity of Fosl2 [PMID 18548006]
   is causally upstream of or within gene expression [PMID 18548006]

5. activity of Lif [PMID 18548006]
   is causally upstream of or within gene expression [PMID 18548006]

6. activity of Lif [PMID 18548006]
   is causally upstream of or within response to hypoxia [PMID 18548006]

7. activity of Fosl2 [PMID 18548006]
   is causally upstream of or within response to leukemia inhibitory factor [PMID 18548006]

8. activity of Fosl2 [PMID 18548006]
   is causally upstream of or within osteoclast differentiation [PMID 18548006]

9. activity of Fosl2 [PMID 18548006]
   is causally upstream of or within response to hypoxia [PMID 18548006]